The tocotrienol biosynthetic pathway in Solanum lycopersicum as described in MetaCyc
Vitamin E Content and Composition in Tomato Fruits: Beneficial Roles and Bio-Fortification. Assunta Raiola, et al. Int J Mol Sci. 2015 Dec;16(12):29250-29264. PMC4691107, F2

The tocotrienol biosynthetic pathway in Solanum lycopersicum as described in MetaCyc [].
